MNXR203359: reaction in the MetaNetX namespace

Reaction: AH2 + 2-(methylsulfanyl)ethanol = A + methanethiol + ethene + H2O
Not balanced or not checked.
Compounds:
- AH2 (MNXM1105763; chebi:17499), H4*, charge 0, SMILES [H][*]([H])([H])[H]
- 2-(methylsulfanyl)ethanol (MNXM35314; chebi:63861), C3H8OS, charge 0, SMILES CSCCO
- A (MNXM35; chebi:13193), H4*, charge 0, SMILES [H][*]([H])([H])[H]
- methanethiol (MNXM652; chebi:16007), CH4S, charge 0, SMILES [H]SC([H])([H])[H]
- ethene (MNXM740127; chebi:18153), C2H4, charge 0, SMILES C=C
- H2O (WATER; mnx:WATER), H2O, charge 0, SMILES [H]O[H]

The same reaction in each source database:
- Rhea 81439: 2-(methylsulfanyl)ethanol + AH2 = ethene + methanethiol + A + H2O
